# alkyl hydroperoxide reductase , AhpB (ahpB, PA0848)

Organism: Pseudomonas aeruginosa PAO1
Location: Cytoplasmic
General function: oxidation-reduction process
Specific function: oxidoreductase activity, peroxiredoxin activity, antioxidant activity

## Reactions
an organic hydroperoxide + NADH + H+ => an alcohol + NAD+ + H2O

## Gene Ontology
Function: oxidoreductase activity; peroxiredoxin activity; antioxidant activity
Process: oxidation-reduction process